Reaction: H2O + gamma-Ethyl-alpha-ketoglutarate <-> Ethanol + 2-Oxoglutarate (SABIO-RK)

Rattus norvegicus: omega-amidase (EC 3.5.1.3).
  H2O + gamma-Ethyl-alpha-ketoglutarate => Ethanol + 2-Oxoglutarate; rate law Michaelis-Menten; pH 8, 30 °C; Km(gamma-Ethyl-alpha-ketoglutarate) 6e-05 M, Vmax 0.00035 mol s^-1 g^-1